BGN: innate immunity interactions
Curated in InnateDB. Organism: Homo sapiens.

- BGN physically associates with TNF (physical association; TNF DNA). surface plasmon resonance, PMID 12387878